C2x-C2y:*-C1d:C2y+C5x-C2y+C5x
KEGG reaction class RC03317 (atom-type changes at the reaction centre, the different atoms and the matched atoms)

Substrate-product pairs:
  Flaviolin / 3-Linalylflaviolin

Reactions:
  Geranyl diphosphate + Flaviolin <=> 3-Linalylflaviolin + Diphosphate (R10969)
